alpha-D-Gal-(1->4)-alpha-Neu5,7,9Ac3-(2->3)-beta-D-galactosyl-(1->3)-N-acetyl-alpha-D-galactosaminyl-PP-Und (cpd47459) in ModelSEED biochemistry

formula C90H143N2O32P2, charge -3, mass 1827.061; SMILES CC(=O)N[C@H]1[C@@H](OP(=O)([O-])OP(=O)([O-])OC/C=C(/C)CC/C=C(/C)CC/C=C(/C)CC/C=C(/C)CC/C=C(/C)CC/C=C(/C)CC/C=C(/C)CC/C=C(/C)CC/C=C(\C)CC/C=C(\C)CCC=C(C)C)O[C@H](CO)[C@H](O)[C@@H]1O[C@@H]1O[C@H](CO)[C@H](O)[C@H](O[C@]2(C(=O)[O-])C[C@H](O[C@H]3O[C@H](CO)[C@H](O)[C@H](O)[C@H]3O)[C@@H](NC(C)=O)[C@H]([C@H](OC(C)=O)[C@H](O)COC(C)=O)O2)[C@H]1O; InChIKey WUHDKSYDQDOTNO-VSBYEZPISA-K

Synonyms: alpha-D-galactopyranosyl-(1->4)-alpha-N,7,9-triacetyl-neuraminosyl-((2->3)-beta-D-Gal-(1->3)-alpha-D-GalNAc-diphospho-ditrans,octacis-undecaprenol

MetaCyc CPD-24052

Formed in:
- 2 Acetyl-CoA + alpha-D-Gal-(1->4)-alpha-Neu5Ac-(2->3)-beta-D-galactosyl-(1->3)-N-acetyl-alpha-D-galactosaminyl-PP-Und <=> 2 CoA + alpha-D-Gal-(1->4)-alpha-Neu5,7,9Ac3-(2->3)-beta-D-galactosyl-(1->3)-N-acetyl-alpha-D-galactosaminyl-PP-Und (rxn60492)
Consumed in:
- 2 alpha-D-Gal-(1->4)-alpha-Neu5,7,9Ac3-(2->3)-beta-D-galactosyl-(1->3)-N-acetyl-alpha-D-galactosaminyl-PP-Und <=> H+ + Bactoprenyl diphosphate + Escherichia coli serotype O:104 O antigen (rxn59725)